Data on one enzyme class from the literature (BRENDA) (part 17 of 18)
Reaction: selective cleavage of Arg-/-Thr and then Arg-/-Ile bonds in prothrombin to form thrombin

Molecular weight:
- 114000 Da (enzyme in presence of 5 mM Ca2+ and 0.4 mM 1,2-dicaproyl-sn-glycero-3-phospho-L-serine, native PAGE); Bos taurus [Majumder 2003]
- 20000 Da (1 * 20000 + 1 * 30000, two bands detected, SDS-PAGE); Bos taurus [Radcliff 1972]
- 30000 Da (1 * 20000 + 1 * 30000, two bands detected, SDS-PAGE); Bos taurus [Radcliff 1972]
- 45000 Da (1 * 45000, SDS-PAGE); Bos taurus [Majumder 2003]
- 45000 Da (x * 45000, SDS-PAGE); Mus musculus [Pejler 2000]
- 47000 Da (enzyme in absence of Ca2+ and 1,2-dicaproyl-sn-glycero-3-phospho-L-serine, native PAGE); Bos taurus [Majumder 2003]
- 47000-47900 Da (low speed equilibrium sedimentation, high speed meniscus depletion); Bos taurus [Radcliff 1972]
- 65000 Da (x * 65000, recombinant wild-type enzyme, SDS-PAGE); Mus musculus [Chan 2002]

pH optimum:
- 6.8 (assay at); Homo sapiens [Bradford 2010]
- 7-7.4 (assay at); Mus musculus [Chan 2002]
- 7.4 (assay at); Homo sapiens, Camelus bactrianus, Tropidechis carinatus, Oxyuranus scutellatus [Kalafatis 2002, O'Brien 2003, Rezaie 2001, Ibrahim 2001, Brufatto 2003, Verner 2001, Izaguirre 2007, Gan 2009, Chafa 2009, Borensztajn 2010, Hirbawi 2010, Al-Horani 2011, Kim 2010, Loevgren 2013]
- 7.5 (assay at); Homo sapiens, Oryctolagus cuniculus, Canis lupus familiaris [Liang 2003, Rezaie 2000, Chu 2001, Chu 2000]
- 7.6 (assay at); Homo sapiens, Bos taurus [Srivastava 2002]
- 7.7 (FVa inhibition assay at); Homo sapiens [Norstrom 2006]
- 7.7 (assay at); Mus musculus, Homo sapiens [Kroh 2011]
- 7.8 (assay at); Bos taurus, Oryctolagus cuniculus [Ludeman 2003, Zhang 2010]
- 8 (assay at); Homo sapiens, Bos taurus [Monnaie 2000, Sperl 2000, Mueller 2002, Batista 2010, de Candia 2009b]
- 8.4 (assay at); Mammalia [Chopin 2000]

Temperature optimum:
- 22 °C (assay at); Homo sapiens [Hirbawi 2010, Kim 2010]
- 22 °C (assay at room temperature); Mammalia [Chopin 2000]
- 22 °C (assay at, room temperature); Homo sapiens [Liang 2003, Manithody 2002, Brufatto 2003]
- 22 °C (room temperature, assay at); Homo sapiens [Rezaie 2000, Rezaie 2001, Verner 2001, Chu 2000]
- 23 °C (assay at); Homo sapiens [O'Brien 2003]
- 25 °C (assay at); Homo sapiens, Bos taurus, Camelus bactrianus [Monnaie 2000, Sperl 2000, Mueller 2002, Ibrahim 2001, Buddai 2002, Izaguirre 2007, Gan 2009, Bradford 2010, de Candia 2009b, Al-Horani 2011]
- 37 °C (FVa inhibition assay at); Homo sapiens [Norstrom 2006]
- 37 °C (assay at); Homo sapiens, Rattus norvegicus, Bos taurus, Mus musculus, Canis lupus familiaris, Oryctolagus cuniculus, Tropidechis carinatus, Oxyuranus scutellatus [Heran 2000, Ludeman 2003, Srivastava 2002, Chan 2002, Chu 2001, Batista 2010, Zhang 2010, Borensztajn 2010, Kroh 2011, Loevgren 2013]

Crystal structure:
- 20 ns of molecular dynamics and steered molecular dynamics simulations on open and closed conformation, based on crystal structure PBD entry 1C5M. Interchangeable conformational transition between open and closed form. The opening and closing dynamics of the FXa subsites involve potential mechanistic roles of residues Glu97, Lys96, and aromatic-aromatic interactions of various aromatic residues His57, Tyr60, Phe94, Tyr99, Phe194, and Trp215; Homo sapiens [Singh 2008]
- chymotrypsin treated factor Xa, i.e. des-Gla(1-44), lacking the Gla domain, free or complexed with inhibitor BIBT0871, 3 mg/ml protein in 10 mM Tris-HCl, pH 7.5, 20 mM sodium chloride, 2 mM calcium chloride, equilibrated against 20% PEG 4000, 0.1 M malate/imidazole, 0.1 M sodium acetate, pH 6.0, some days, X-ray diffraction structure determination and analysis at 1.9-3.0 A, cocrystallization of factor Xa complexed with thrombin and inhibitor BIBR1109; Homo sapiens [Nar 2001]
- complex between the enzyme from which the residues 1-44 of the light chain have been removed and the inhibitor (2RS)-(3'-amidino-3-biphenyl)-5-(4-pyridylamino)pentanoic acid; Homo sapiens [Kamata 1998]
- in complex with inhibitor 1-(4-methoxyphenyl)-6-[4-[1-(pyrrolidin-1-ylmethyl)cyclopropyl]phenyl]-3-(trifluoromethyl)-1,4,5,6-tetrahydro-7H-pyrazolo[3,4-c]pyridin-7-one to 2.0 A resolution. The molecule adopts an extended binding mode with the para-methoxyphenyl group located in the S1 pocket and the alpha-CH2-N-pyrrolidinyl phenylcyclopropyl group occupying the S4 pocket; Homo sapiens [Qiao 2008]
- in complex with inhibitor N-[(1R,2S,5S)-2-[[(5-chloroindol-2-yl)carbonyl]amino]-5-(dimethylcarbamoyl)cyclohexyl]-5-methyl-4,5,6,7-tetrahydrothiazolo[5,4-c]pyridine-2-carboxamide hydrochloride, to 2.1 A resolution; Homo sapiens [Nagata 2009]
- method for quantifying the contributions to the free energy of binding due to the ligand evacuating energetically unfavorable and entropically structured solvent for the set of congeneric pairs. The expulsion of active-site water strongly impacts protein-ligand binding affinities in two ways. Hydrophobic ligand groups that displace water from energetically unfavorable hydrophobically enclosed environments contribute enthalpically since the water molecules will make more favorable interactions in the bulk fluid. Ligand groups that displace entropically structured solvent contribute even when the solvent interacts favorably with the protein since well-designed ligands will recapture the protein-water interaction energy; Homo sapiens [Abel 2008]
- molecular modeling of complex with inhibitor [5-(4-[3-[(6-chloronaphthalen-2-yl)sulfonyl]propanoyl]piperazin-1-yl)imidazo[1,2-a]pyridin-2-yl]methanol. The imidazo[1,2-a]pyridine ring is deeply buried inside the hydrophobic S4 site and makes hydrophobic contacts with the aromatic rings of Tyr99, Phe174, and Trp215 without the salt bridge with any amino acid residue in this site. The imidazo[1,2-a]pyridine ring extends across the face of the Phe174 phenyl ring with a favorable pi-pi stacking interaction; Homo sapiens [Imaeda 2008a]
- purified chymotrypsin treated enzyme lacking the first 45 amino acid residues, i.e. des(1-45)FXa, complexed with inhibitor, 8 mg/ml protein in 5 mM MES-NaOH, pH 6.0, 5 mM CaCl2, 0.001 mM inhibitor RPR128515, 0.003 ml mixed with equal volume of reservoir solution containing 18-20% PEG 600, 50 mM MES-NaOH, pH 5.7, hanging drop vapour diffusion method, 19°C, a few days, X-ray duffraction structure determination and analysis at 2.1 A resolution of crystals soaked in mother liquor containing 1-1.5 mM inhibitor and 5-10% dimethylformamide; Homo sapiens [Maignan 2000]
- purified chymotrypsin-treated enzyme, i.e. des-Gla-factor Xa, complexed with inhibitor (R)-2-(3-adamant-1-yl-ureido)-3-(3-carbimidoylphenyl)-N-phenethyl-propionamide, 20°C, hanging drop vapour diffusion technique, from 0.1 M MES-OH, pH 5.8, 10 mM CaCl2, 18% PEG 6000, 10 mM inhibitor, enlarged by seeding, X-ray diffraction structure determination and analysis at 2.22 A resolution; Homo sapiens [Mueller 2002]
- purified factor Xa, 8 mg/ml, in MES-NaOH, pH 6.0, 5 mM CaCl2, 0.001 mM inhibitor RPR128515, hanging drop vapour diffusion method, equal volume of 0.003 ml of protein and reservoir solution, the latter containing 18-20% PEG 600, 50 mM MES-NaOH, pH 5.7, 19°C, a few days, seeding cycles are necessary to improve size and shape of the crystals, X-ray diffraction structure determination and analysis at 2.1 A resolution; Homo sapiens [Maignan 2000]
- purified factor Xa, cleaved to des-Gla-factor Xa via limited proteolysis with chymotrypsin, is crystallized in complex with inhibitors 3-chloro-N-(4-chloro-2-([(4-chlorophenyl)-amino]carbonyl)phenyl)-4-[(4-methyl-1-piperazinyl)methyl]-2-thiophenecarboxamide and 3-chloro-N-(4-chloro-2-([(5-chloro-2-pyridinyl)amino]carbonyl)-6-methoxyphenyl)-4-([(4,5-dihydro-2-oxazolyl)methylamino]methyl)-2-thiophenecarboxamide, within 2-4 weeks in 15-21% PEG 1500 and 10 mM CaCl2, or from 0.1 M imidazole/malate, pH 5.5, 0.5 M sodium acetate, pH 5.0, 24% PEG 3350, and 5 mM CaCl2, X-ray diffraction structure determination and analysis at 2.1-25 A; Homo sapiens [Adler 2002]
- structure of factor Xa in complex with PD0313052; Homo sapiens [Gould 2005]

Cloning:
- DNA and amino acid sequence determination and analysis, sequence comparison, transient recombinant expression in COS-7 cells, the enzyme is secreted; Oxyuranus scutellatus [Loevgren 2013]
- expression by the RSV-PL4 expression/purification vector system of wild-type inactive factor X, mutant inactive factor X lacking the 4-carboxyglutamic acid-domain, Y225P mutant of factor X, factor X E2FX mutant lacking both Gla-domain and EGF1-domain, as well as of mutants D70K and E80K of mutant E2FX, expression in human 293 cells; Homo sapiens [Rezaie 2000]
- expression in BHK-21 cells; Homo sapiens [Bianchini 2002]
- expression in HEK-293 cell; Homo sapiens [Yang 2008]
- expression of wild-type and mutant zymogens in HEK293 cells, the enzyme is expressed with an introduced cleavage site for for furin-like processing enzymes which is required for expression of the enzyme and for processing of the zymgen to the mature enzyme; Homo sapiens [Manithody 2002]
- expression of wild-type enzyme, enzyme lacking the Gla- and the EGF-like domains, of the isolated Gla-domain, the EGF-like domain, and a construct comprising both, expression in human 293 cells; Homo sapiens, Bos taurus [Srivastava 2002]
- gene fgl2, expression of the full sized, His-tagged enzyme in Spodoptera frugiperda Sf9 cells via transfection with baculovirus, expression of truncated enzyme forms and enzyme mutants in CHO-K1 cells; Mus musculus [Chan 2002]
- inactive factor Xa(Asp322Asn,Ser419Ala), expression in Chinese hamster ovary cells; Homo sapiens [Sinha 1992]
- transient recombinant expression in COS-7 cells, the enzyme is secreted; Tropidechis carinatus [Loevgren 2013]

Purification:
- native and recombinant wild-type, and mutant constructs expressed in 293 ells; Homo sapiens, Bos taurus [Srivastava 2002]
- native factor X from plasma; Homo sapiens, Bos taurus [Daubie 2006]
- native wild-type from plasma; Homo sapiens [Buddai 2002]
- recombinant and inactive factor Xa(Asp322Asn,Ser419Ala); Homo sapiens [Sinha 1992]
- recombinant facgtor X from BHK-21 cells; Homo sapiens [Bianchini 2002]
- recombinant His-tagged wild-type enzyme from Sf9 insect cells, to homogeneity; Mus musculus [Chan 2002]
- recombinant wild-type and mutant zymogens from expression in HEK293 cells, to homogeneity; Homo sapiens [Manithody 2002]
- recombinant wild-type inactive factor X and mutant proteins; Homo sapiens [Rezaie 2000]

Application:
- analysis (development of an assay for the monitoring of anticoagulants inhibiting factor Xa and/or factor IIa. Assay is based on the addition of factor Xa and snake venom RVV-V, i.e. Russell viper venom factor V activator specifically activating factor V and phospholipids to platelet-poor plasma. Assay shows an almost linear dose-response and high sensitivity for unfractionated heparin, low molecular weight heparins, r-hirudin, and argatroban); Homo sapiens [Calatzis 2008]
- drug development (factor Xa is a target for development of anticoagulant therapeutics, drug development and clinical trials. overview); Homo sapiens [Zikria 2009]
- drug development (oral factor Xa inhibitors are a promising alternative to current anticoagulants); Homo sapiens [Perzborn 2009]
- drug development (structure-based drug design of small molecule factor Xa inhibitors. fXa inhibitors, the so-called xabans, are attractive options that can overcome limitations, e.g. bleeding, of the current oral antithrombotic therapy, he rational design of small-molecule direct fXa inhibitors, overview); Homo sapiens [de Candia 2009a]
- drug development (the enzyme is a target for drug development in prevention and treatment of thromboembolic disorders, overview); Homo sapiens [Rauch 2010]
- medicine (FXa is an attractive and potentially specific target for anticoagulant agents); Homo sapiens [Pinto 2010]
- medicine (enzyme inhibition by anticoagulants are recommended for numerous medical conditions, including the prevention and treatment of venous thromboembolism, stroke prevention in patients with atrial fibrillation, and secondary prevention in acute coronary syndromes); Homo sapiens [Zhao 2009]
- medicine (enzyme is a target for antithrombotic agents); Homo sapiens [Leadley 2001a]
- medicine (enzyme is a target for discovery, design of direct inhibitors and development of antithrombotic agents, overview); Homo sapiens [Gould 2003]
- medicine (glycoprotein IIb/IIIa receptor antagonists in combination with heparin might contribute to improved therapy of acute coronary syndromes abd during percutaneous coronary interventions); Homo sapiens [Li 2000]
- pharmacology (enyme is a potential target for development of antithrombotics, structure-based drug design approach usig the crystal structure of the enzyme-inhibitor complex); Homo sapiens [Maignan 2000]
- pharmacology (enzyme is a major target for new therapeutics in prevention of blood coagulation); Homo sapiens [Nishida 2001]
- pharmacology (enzyme is a target for discovery, design of direct inhibitors and development of antithrombotic agents, overview); Homo sapiens [Gould 2003]
- pharmacology (enzyme is a target for inhibitor design as anti-thrombotic agents); Bos taurus [Sperl 2000]
- pharmacology (factor Xa is a therapeutic target for development of potent and selective direct enzyme inhibitors as antithrombotic compounds for the improved therapy of ischemic heart disease and cerebrovascular disease, no bleeding effect, only modest change in markers of systemic anticoagulation, use of animal models, overview); Homo sapiens [Leadley 2001b]
- pharmacology (inhibitor N-(5-chloropyridin-2-yl)-N'-[(1S,2R,4S)-4-(N,N-dimethylcarbamoyl)-2-(5-methyl-4,5,6,7-tetrahydrothiazolo[5,4-c]pyridine-2-carboxamido)-cyclohexyl]ethanediamine 4-toluenesulfonate monohydrate dose-dependently inhibits thrombus formation in a rabbit thrombosis model); Oryctolagus cuniculus [Furugohri 2008]
- pharmacology (inhibitor N-(5-chloropyridin-2-yl)-N'-[(1S,2R,4S)-4-(N,N-dimethylcarbamoyl)-2-(5-methyl-4,5,6,7-tetrahydrothiazolo[5,4-c]pyridine-2-carboxamido)-cyclohexyl]ethanediamine 4-toluenesulfonate monohydrate dose-dependently inhibits thrombus formation in a rat thrombosis model. Bleeding time in rats is not significantly prolonged at an antithrombotic dose); Rattus norvegicus [Furugohri 2008]
- pharmacology (presence of inhibitor N-(5-chloropyridin-2-yl)-N'-[(1S,2R,4S)-4-(N,N-dimethylcarbamoyl)-2-(5-methyl-4,5,6,7-tetrahydrothiazolo[5,4-c]pyridine-2-carboxamido)-cyclohexyl]ethanediamine 4-toluenesulfonate monohydrate prolongs the activated partial thromboplastin time, prothrombin time and thrombin time in plasma. It does not impair human platelet aggregation induced by ADP or thromboxane A2 receptor agonist U46619. Thrombin-induced platelet aggregation is inhibited with IC50 value of 2.9 microM); Homo sapiens [Furugohri 2008]
- pharmacology (sensitive and specific quantification of inhibitor rivaroxaban in human plasma by high-performance liquid chromatography-tandem mass spectrometry. Concentrations between 0.5 and 500 micrograms per liter can be detected. Inter-assay precision is below 7.4% and inter-assay accuracy is between 96.3% and 102.9%); Homo sapiens [Rohde 2008]
- pharmacology (study on use of apixaban for prevention of arterial thrombosis in rabbit models of electrically induced carotid artery thrombosis and cuticle bleeding time. Addition of aspirin to apixaban significally reduces the thrombus weight with no significant increase in bleeding time. Addition of aspirin and apixaban to clopidogrel produces a further significant reduction in thrombus weight. Combination of clopidogrel and aspirin with apixaban produces a significant but moderate 2.1fold increase in bleeding time); Oryctolagus cuniculus [Wong 2008a]
- pharmacology (the enzyme is a target for development of antithrombotic drug therapy mechanism); Homo sapiens, Rattus norvegicus [Heran 2000]
- pharmacology (treatment of patients undergoing elective total knee replacement post-operatively with betrixaban or enoxiparin for 10-14 days to prevent thromboembolism. Betrixaban shows a dose- and concentration-dependent effect on inhibition of thrombin generation and anti-factor Xa levels. Betrixaban demonstrates antithrombotic activity and is well tolerated in knee replacement patients); Homo sapiens [Turpie 2009]
- synthesis (enzyme is a target for design of specific inhibitors); Homo sapiens, Rattus norvegicus [Choi-Sledeski 2003]

Enzyme: EC 3.4.21.6: coagulation factor Xa.

References:
[Radcliff 1972] Radcliff, R.D.; Barton, P.G. The purification and properties of activated factor X. Bovine factor X activated with Russell s viper venom (1972), J. Biol. Chem., 247, 7735-7742.
[Kamata 1998] Kamata, K.; Kawamoto, H.; Honma, T.; Iwama, T.; Kim, S.H. Structural basis for chemical inhibition of human blood coagulation factor Xa (1998), Proc. Natl. Acad. Sci. USA, 95, 6630-6635.
[Sinha 1992] Sinha, U.; Hancock, T.E.; Lin, P.H.; Hollenbach, S.; Wolf, D.L. Expression, purification, and characterization of inactive human coagulation factor Xa (Asn322Ala419) (1992), Protein Expr. Purif., 3, 518-524.
[Liang 2003] Liang, A.M.; Light, D.R.; Kochanny, M.; Rumennik, G.; Trinh, L.; Lentz, D.; Post, J.; Morser, J.; Snider, M. Discovery and characterization of a potent and selective non-amidine inhibitor of human factor Xa (2003), Biochem. Pharmacol., 65, 1407-1418.
[Rezaie 2000] Rezaie, A.R.; He, X. Sodium binding site of factor Xa: role of sodium in the prothrombinase complex (2000), Biochemistry, 39, 1817-1825.
[Monnaie 2000] Monnaie, D.; Arosio, D.; Griffon, N.; Rose, T.; Rezaie, A.R.; Di Cera, E. Identification of a binding site for quaternary amines in factor Xa (2000), Biochemistry, 39, 5349-5354.
[Kalafatis 2002] Kalafatis, M.; Beck, D.O. Identification of a binding site for blood coagulation factor Xa on the heavy chain of factor Va. Amino acid residues 323-331 of factor V represent an interactive site for activated factor X (2002), Biochemistry, 41, 12715-12728.
[Adler 2002] Adler, M.; Kochanny, M.J.; Ye, B.; Rumennik, G.; Light, D.R.; Biancalana, S.; Whitlow, M. Crystal structures of two potent nonamidine inhibitors bound to factor Xa (2002), Biochemistry, 41, 15514-15523.
[Manithody 2002] Manithody, C.; Yang, L.; Rezaie, A.R. Role of basic residues of the autolysis loop in the catalytic function of factor Xa (2002), Biochemistry, 41, 6780-6788.
[O'Brien 2003] O'Brien, L.A.; Stafford, A.R.; Fredenburgh, J.C.; Weitz, J.I. Glycosaminoglycans bind factor Xa in a Ca2+-dependent fashion and modulate its catalytic activity (2003), Biochemistry, 42, 13091-13098.
[Rezaie 2001] Rezaie, A.R.; Yang, L. Probing the molecular basis of factor Xa specificity by mutagenesis of the serpin, antithrombin (2001), Biochim. Biophys. Acta, 1528, 167-176.
[Sperl 2000] Sperl, S.; Bergner, A.; Sturzebecher, J.; Magdolen, V.; Bode, W.; Moroder, L. Urethanyl-3-amidinophenylalanine derivatives as inhibitors of factor Xa. X-ray crystal structure of a trypsin/inhibitor complex and modeling studies (2000), Biol. Chem., 381, 321-329.
[Mueller 2002] Mueller, M.M.; Sperl, S.; Sturzebecher, J.; Bode, W.; Moroder, L. (R)-3-amidinophenylalanine-derived inhibitors of factor Xa with a novel active-site binding mode (2002), Biol. Chem., 383, 1185-1191.
[Majumder 2003] Majumder, R.; Wang, J.; Lentz, B.R. Effects of water-soluble phosphatidylserine on bovine factor Xa: functional and structural changes plus dimerization (2003), Biophys. J., 84, 1238-1251.
[Nishida 2001] Nishida, H.; Miyazaki, Y.; Kitamura, Y.; Ohashi, M.; Matsusue, T.; Okamoto, A.; Hosaka, Y.; Ohnishi, S.; Mochizuki, H. Synthesis and evaluation of 1-arylsulfonyl-3-piperazinone derivatives as factor Xa inhibitor (2001), Chem. Pharm. Bull., 49, 1237-1244.
[Ibrahim 2001] Ibrahim, M.A.; Ghazy, A.H.M.; Maharem, T.M.; Khalil, M.I. Factor Xa (FXa) inhibitor from the nymphs of the camel tick Hyalomma dromedarii (2001), Comp. Biochem. Physiol. B, 130B, 501-512.
[Leadley 2001a] Leadley, R.J., Jr.; Chi, L.; Porcari, A.R. Non-hemostatic activity of coagulation factor Xa: potential implications for various diseases (2001), Curr. Opin. Pharmacol., 1, 169-175.
[Gould 2003] Gould, W.R.; Leadley, R.J. Recent advances in the discovery and development of direct coagulation factor Xa inhibitors (2003), Curr. Pharm. Des., 9, 2337-2347.
[Leadley 2001b] Leadley, R.J., Jr. Coagulation factor Xa inhibition: biological background and rationale (2001), Curr. Top. Med. Chem., 1, 151-159.
[Heran 2000] Heran, C.; Morgan, S.; Kasiewski, C.; Bostwick, J.; Bentley, R.; Klein, S.; Chu, V.; Brown, K.; Colussi, D.; Czekaj, M.; Perrone, M.; Leadley, R. Antithrombotic efficacy of RPR208566, a novel factor Xa inhibitor, in a rat model of carotid artery thrombosis (2000), Eur. J. Pharmacol., 389, 201-207.
[Ludeman 2003] Ludeman, J.P.; Pike, R.N.; Bromfield, K.M.; Duggan, P.J.; Cianci, J.; Le Bonniec, B.; Whisstock, J.C.; Bottomley, S.P. Determination of the P'1, P'2 and P'3 subsite-specificity of factor Xa (2003), Int. J. Biochem. Cell Biol., 35, 221-225.
[Chopin 2000] Chopin, V.; Salzet, M.; Baert, J.L.; Vandenbulcke, F.; Sautiere, P.E.; Kerckaert, J.P.; Malecha, J. Therostasin, a novel clotting factor Xa inhibitor from the rhynchobdellid leech, Theromyzon tessulatum (2000), J. Biol. Chem., 275, 32701-32707.
[Srivastava 2002] Srivastava, A.; Wang, J.; Majumder, R.; Rezaie, A.R.; Stenflo, J.; Esmon, C.T.; Lentz, B.R. Localization of phosphatidylserine binding sites to structural domains of factor Xa (2002), J. Biol. Chem., 277, 1855-1863.
[Bianchini 2002] Bianchini, E.P.; Louvain, V.B.; Marque, P.E.; Juliano, M.A.; Juliano, L.; Le Bonniec, B.F. Mapping of the catalytic groove preferences of factor Xa reveals an inadequate selectivity for its macromolecule substrates (2002), J. Biol. Chem., 277, 20527-20534.
[Buddai 2002] Buddai, S.K.; Toulokhonova, L.; Bergum, P.W.; Vlasuk, G.P.; Krishnaswamy, S. Nematode anticoagulant protein c2 reveals a site on factor Xa that is important for macromolecular substrate binding to human prothrombinase (2002), J. Biol. Chem., 277, 26689-26698.
[Brufatto 2003] Brufatto, N.; Nesheim, M.E. Analysis of the kinetics of prothrombin activation and evidence that two equilibrating forms of prothrombinase are involved in the process (2003), J. Biol. Chem., 278, 6755-6764.
[Chan 2002] Chan, C.W.; Chan, M.W.; Liu, M.; Fung, L.; Cole, E.H.; Leibowitz, J.L.; Marsden, P.A.; Clark, D.A.; Levy, G.A. Kinetic analysis of a unique direct prothrombinase, fgl2, and identification of a serine residue critical for the prothrombinase activity (2002), J. Immunol., 168, 5170-5177.
[Maignan 2000] Maignan, S.; Guilloteau, J.P.; Pouzieux, S.; Choi-Sledeski, Y.M.; Becker, M.R.; Klein, S.I.; Ewing, W.R.; Pauls, H.W.; Spada, A.P.; Mikol, V. Crystal structures of human factor Xa complexed with potent inhibitors (2000), J. Med. Chem., 43, 3226-3232.
[Verner 2001] Verner, E.; Katz, B.A.; Spencer, J.R.; Allen, D.; Hataye, J.; Hruzewicz, W.; Hui, H.C.; Kolesnikov, A.; Li, Y.; Luong, C.; Martelli, A.; Radika, K.; Rai, R.; She, M.; Shrader, W.; Sprengeler, P.A.; Trapp, S.; Wang, J.; Young, W.B.; Mackman, R.L. Development of serine protease inhibitors displaying a multicentered short 2.3 ANG hydrogen bond binding mode: inhibitors of urokinase-type plasminogen activator and factor Xa (2001), J. Med. Chem., 44, 2753-2771.
[Choi-Sledeski 2003] Choi-Sledeski, Y.M.; Kearney, R.; Poli, G.; Pauls, H.; Gardner, C.; Gong, Y.; Becker, M.; Davis, R.; Spada, A.; Liang, G.; Chu, V.; Brown, K.; Collussi, D.; Leadley, R.Jr.; Rebello, S.; Moxey, P.; Morgan, S.; Bentley, R.; Kasiewski, C.; Maignan, S.; Guilloteau, J.P.; Mikol, V. Discovery of an orally efficacious inhibitor of coagulation factor Xa which incorporates a neutral P1 ligand (2003), J. Med. Chem., 46, 681-684.
[Li 2000] Li, Y.; Spencer, F.A.; Ball, S.; Becker, R.C. Inhibition of platelet-dependent prothrombinase activity and thrombin generation by glycoprotein IIb/IIIa receptor-directed antagonists: potential contributing mechanism of benefit in acute coronary syndromes (2000), J. Thromb. Thrombolysis, 10, 69-76.
[Nar 2001] Nar, H.; Bauer, M.; Schmid, A.; Stassen, J.M.; Wienen, W.; Priepke, H.W.M.; Kauffmann, I.K.; Ries, U.J.; Hauel, N.H. Structural basis for inhibition promiscuity of dual specific thrombin and factor Xa blood coagulation inhibitors (2001), Structure, 9, 29-37.
[Pejler 2000] Pejler, G.; Lunderius, C.; Tomasini-Johansson, B. Macrophages synthesize factor X and secrete factor X/Xa-containing prothrombinase activity into the surrounding medium (2000), Thromb. Haemost., 84, 429-435.
[Chu 2001] Chu, V.; Brown, K.; Colussi, D.; Gao, J.; Bostwick, J.; Kasiewski, C.; Bentley, R.; Morgan, S.; Guertin, K.; Pauls, H.W.; Gong, Y.; Zulli, A.; Perrone, M.H.; Dunwiddie, C.T.; Leadley, R.J. Pharmacological characterization of a novel factor Xa inhibitor, FXV673 (2001), Thromb. Res., 103, 309-324.
[Chu 2000] Chu, V.; Brown, K.; Colussi, D.; Choi, Y.M.; Green, D.; Pauls, H.W.; Spada, A.P.; Perrone, M.H.; Leadley, R.J.; Dunwiddie, C.T. In vitro characterization of a novel factor Xa inhibitor, RPR 130737 (2000), Thromb. Res., 99, 71-82.
[Gould 2005] Gould, W.R.; Cladera, E.; Harris, M.S.; Zhang, E.; Narasimhan, L.; Thorn, J.M.; Leadley, R.J. Co-crystal structure and inhibition of factor Xa by PD0313052 identifies structurally stabilized active site residues of factor Xa and prothrombinase (2005), Biochemistry, 44, 9280-9289.
[Daubie 2006] Daubie, V.; Cauwenberghs, S.; Senden, N.H.; Pochet, R.; Lindhout, T.; Buurman, W.A.; Heemskerk, J.W. Factor Xa and thrombin evoke additive calcium and proinflammatory responses in endothelial cells subjected to coagulation (2006), Biochim. Biophys. Acta, 1763, 860-869.
[Norstrom 2006] Norstrom, E.A.; Tran, S.; Steen, M.; Dahlbaeck, B. Effects of factor Xa and protein S on the individual activated protein C-mediated cleavages of coagulation factor Va (2006), J. Biol. Chem., 281, 31486-31494.
[Izaguirre 2007] Izaguirre, G.; Swanson, R.; Raja, S.M.; Rezaie, A.R.; Olson, S.T. Mechanism by which exosites promote the inhibition of blood coagulation proteases by heparin-activated antithrombin (2007), J. Biol. Chem., 282, 33609-33622.
[Calatzis 2008] Calatzis, A.; Peetz, D.; Haas, S.; Spannagl, M.; Rudin, K.; Wilmer, M. Prothrombinase-induced clotting time assay for determination of the anticoagulant effects of unfractionated and low-molecular-weight heparins, fondaparinux, and thrombin inhibitors (2008), Am. J. Clin. Pathol., 130, 446-454.
[Yang 2008] Yang, L.; Manithody, C.; Qureshi, S.H.; Rezaie, A.R. Factor Va alters the conformation of the Na+-binding loop of factor Xa in the prothrombinase complex (2008), Biochemistry, 47, 5976-5985.
[Qiao 2008] Qiao, J.X.; Cheney, D.L.; Alexander, R.S.; Smallwood, A.M.; King, S.R.; He, K.; Rendina, A.R.; Luettgen, J.M.; Knabb, R.M.; Wexler, R.R.; Lam, P.Y. Achieving structural diversity using the perpendicular conformation of alpha-substituted phenylcyclopropanes to mimic the bioactive conformation of ortho-substituted biphenyl P4 moieties: discovery of novel, highly potent inhibitors of Factor Xa (2008), Bioorg. Med. Chem. Lett., 18, 4118-4123.
[Imaeda 2008a] Imaeda, Y.; Kawamoto, T.; Tobisu, M.; Konishi, N.; Hiroe, K.; Kawamura, M.; Tanaka, T.; Kubo, K. Discovery of piperazinylimidazo[1,2-a]pyridines as novel S4 binding elements for orally active factor Xa inhibitors (2008), Bioorg. Med. Chem., 16, 3125-3140.
[Nagata 2009] Nagata, T.; Yoshino, T.; Haginoya, N.; Yoshikawa, K.; Nagamochi, M.; Kobayashi, S.; Komoriya, S.; Yokomizo, A.; Muto, R.; Yamaguchi, M.; Osanai, K.; Suzuki, M.; Kanno, H. Discovery of N-[(1R,2S,5S)-2-{[(5-chloroindol-2-yl)carbonyl]amino}-5-(dimethylcarbamoyl)cyclohexyl]-5-methyl-4,5,6,7-tetrahydrothiazolo[5,4-c]pyridine-2-carboxamide hydrochloride: a novel, potent and orally active direct inhibitor of factor Xa (2009), Bioorg. Med. Chem., 17, 1193-1206.
[Singh 2008] Singh, N.; Briggs, J.M. Molecular dynamics simulations of Factor Xa: insight into conformational transition of its binding subsites (2008), Biopolymers, 89, 1104-1113.
[Abel 2008] Abel, R.; Young, T.; Farid, R.; Berne, B.J.; Friesner, R.A. Role of the active-site solvent in the thermodynamics of factor Xa ligand binding (2008), J. Am. Chem. Soc., 130, 2817-2831.
[Rohde 2008] Rohde, G. Determination of rivaroxaban - a novel, oral, direct Factor Xa inhibitor - in human plasma by high-performance liquid chromatography-tandem mass spectrometry (2008), J. Chromatogr. B, 872, 43-50.
[Furugohri 2008] Furugohri, T.; Isobe, K.; Honda, Y.; Kamisato-Matsumoto, C.; Sugiyama, N.; Nagahara, T.; Morishima, Y.; Shibano, T. DU-176b, a potent and orally active factor Xa inhibitor: in vitro and in vivo pharmacological profiles (2008), J. Thromb. Haemost., 6, 1542-1549.
[Wong 2008a] Wong, P.C.; Watson, C.A.; Crain, E.J. Arterial antithrombotic and bleeding time effects of apixaban, a direct factor Xa inhibitor, in combination with antiplatelet therapy in rabbits (2008), J. Thromb. Haemost., 6, 1736-1741.
[Turpie 2009] Turpie, A.G.; Bauer, K.A.; Davidson, B.L.; Fisher, W.D.; Gent, M.; Huo, M.H.; Sinha, U.; Gretler, D.D.; Gretler, D.D. A randomized evaluation of betrixaban, an oral factor Xa inhibitor, for prevention of thromboembolic events after total knee replacement (EXPERT) (2009), Thromb. Haemost., 101, 68-76.
[Rauch 2010] Rauch, U. Rivaroxaban - once daily, oral, direct factor Xa inhibition compared with vitamin K antagonism for prevention of stroke and embolism trial in atrial fibrillation: rationale and design of the ROCKET AF study (2010), Am. Heart J., 159, 340-347.e1.
[Batista 2010] Batista, I.F.; Ramos, O.H.; Ventura, J.S.; Junqueira-de-Azevedo, I.L.; Ho, P.L.; Chudzinski-Tavassi, A.M. A new factor Xa inhibitor from Amblyomma cajennense with a unique domain composition (2010), Arch. Biochem. Biophys., 493, 151-156.
[Zhao 2009] Zhao, X.; Sun, P.; Zhou, Y.; Liu, Y.; Zhang, H.; Mueck, W.; Kubitza, D.; Bauer, R.J.; Zhang, H.; Cui, Y. Safety, pharmacokinetics and pharmacodynamics of single/multiple doses of the oral, direct factor Xa inhibitor rivaroxaban in healthy Chinese subjects (2009), Br. J. Clin. Pharmacol., 68, 77-88.
[Zikria 2009] Zikria, J.C.; Ansell, J. Oral anticoagulation with factor Xa and thrombin inhibitors: on the threshold of change (2009), Curr. Opin. Hematol., 16, 347-356.
[de Candia 2009a] de Candia, M.; Lopopolo, G.; Altomare, C. Novel factor Xa inhibitors: a patent review (2009), Expert Opin. Ther. Pat., 19, 1535-1580.
[Gan 2009] Gan, W.; Deng, L.; Yang, C.; He, Q.; Hu, J.; Yin, H.; Jin, X.; Lu, C.; Wu, Y.; Peng, L. An anticoagulant peptide from the human hookworm, Ancylostoma duodenale that inhibits coagulation factors Xa and XIa (2009), FEBS Lett., 583, 1976-1980.
[Perzborn 2009] Perzborn, E. Factor Xa inhibitors - new anticoagulants for secondary haemostasis (2009), Hamostaseologie, 29, 260-267.
[Bradford 2010] Bradford, H.N.; Micucci, J.A.; Krishnaswamy, S. Regulated cleavage of prothrombin by prothrombinase: repositioning a cleavage site reveals the unique kinetic behavior of the action of prothrombinase on its compound substrate (2010), J. Biol. Chem., 285, 328-338.
[de Candia 2009b] de Candia, M.; Liantonio, F.; Carotti, A.; De Cristofaro, R.; Altomare, C. Fluorinated benzyloxyphenyl piperidine-4-carboxamides with dual function against thrombosis: inhibitors of factor Xa and platelet aggregation (2009), J. Med. Chem., 52, 1018-1028.
[Zhang 2010] Zhang, D.; He, K.; Raghavan, N.; Wang, L.; Crain, E.J.; He, B.; Xin, B.; Luettgen, J.M.; Wong, P.C. Metabolism, pharmacokinetics and pharmacodynamics of the factor Xa inhibitor apixaban in rabbits (2010), J. Thromb. Thrombolysis, 29, 70-80.
[Chafa 2009] Chafa, O.; Tagzirt, M.; Tapon-Bretaudiere, J.; Reghis, A.; Fischer, A.M.; LeBonniec, B.F. Characterization of a homozygous Gly11Val mutation in the Gla domain of coagulation factor X (2009), Thromb. Res., 124, 144-148.
[Borensztajn 2010] Borensztajn, K.; Peppelenbosch, M.P.; Spek, C.A. Coagulation Factor Xa inhibits cancer cell migration via LIMK1-mediated cofilin inactivation (2010), Thromb. Res., 125, e323-e328.
[Hirbawi 2010] Hirbawi, J.; Vaughn, J.L.; Bukys, M.A.; Vos, H.L.; Kalafatis, M. Contribution of amino acid region 659-663 of Factor Va heavy chain to the activity of factor Xa within prothrombinase (2010), Biochemistry, 49, 8520-8534.
[Kroh 2011] Kroh, H.K.; Panizzi, P.; Tchaikovski, S.; Baird, T.R.; Wei, N.; Krishnaswamy, S.; Tans, G.; Rosing, J.; Furie, B.; Furie, B.C.; Bock, P.E. Active site-labeled prothrombin inhibits prothrombinase in vitro and thrombosis in vivo (2011), J. Biol. Chem., 286, 23345-23356.
[Pinto 2010] Pinto, D.; Smallheer, J.; Cheney, D.; Knabb, R.; Wexler, R. Factor Xa inhibitors: Next-generation antithrombotic agents (2010), J. Med. Chem., 53, 6243-6274.
[Al-Horani 2011] Al-Horani, R.A.; Liang, A.; Desai, U.R. Designing nonsaccharide, allosteric activators of antithrombin for accelerated inhibition of factor Xa (2011), J. Med. Chem., 54, 6125-6138.
[Kim 2010] Kim, P.Y.; Nesheim, M.E. Down regulation of prothrombinase by activated protein C during prothrombin activation (2010), Thromb. Haemost., 104, 61-70.
[Loevgren 2013] Loevgren, A. Recombinant snake venom prothrombin activators (2013), Bioengineered, 4, 153-157.